A drug

Properties:
Formula: C23H30N8O
Exact mass: 434.2543
Mol weight: 434.54

Efficacy:
Antineoplastic, Cyclin-dependent kinase (CDK) inhibitor

Targets:
CDK4/6

Pathways of the targets:
Cell cycle (hsa04110)
PI3K-Akt signaling pathway (hsa04151)
Pathways in cancer (hsa05200)

Metabolism:
Enzyme: CYP3A4

Interactions:
Drug interaction

Class:
Antineoplastic
DG03138  CDK inhibitor
Metabolizing enzyme substrate
DG01633  CYP3A/CYP3A4 substrate
DG02913  CYP3A4 substrate

The drug described above: Ribociclib (USAN/INN)
KEGG drug D10883

Classification:
Anatomical Therapeutic Chemical (ATC) classification > L ANTINEOPLASTIC AND IMMUNOMODULATING AGENTS > L01 ANTINEOPLASTIC AGENTS > L01E PROTEIN KINASE INHIBITORS > L01EF Cyclin-dependent kinase (CDK) inhibitors > L01EF02 Ribociclib
Drug groups > Antineoplastic > DG03138  CDK inhibitor > DG02084  Ribociclib
Drug groups > Metabolizing enzyme substrate > DG01633  CYP3A/CYP3A4 substrate > DG02913  CYP3A4 substrate > DG02084  Ribociclib
Target-based classification of drugs > Protein kinases > Serine/threonine kinases > CMGC group > CDK4/6
Drug metabolizing enzymes and transporters [br08309.html] > Drug metabolizing enzymes

Comment:
ATC code: L01EF02
Chemical structure group: DG02084
Product (DG02084): D10979<US>
Product (mixture): D11068<US>

Cross-references:
CAS: 1211441-98-3
PubChem: 333497492
PDB-CCD: 6ZZ[PDBj]
